Simplified scheme of cellular pathway and the targets of MTX
Polymorphisms within methotrexate pathway genes: Relationship between plasma methotrexate levels, toxicity experienced and outcome in pediatric acute lymphoblastic leukemia . Mohammad Ali Esmaili, et al. Iran J Basic Med Sci. 2020 Jun;23(6):800-809. PMC7351433, F1

Simplified scheme of cellular pathway and the targets of MTX. MTX enters the cell trough RFC1. After that, MTX inhibits DHFR, TYMS, ATIC. This anti-leukemic drug is pumped from the cell by means of membrane transporters (ABC)

Text mining of the figure suggests these Homo sapiens genes: RFC1, ABCG2, FPGS, GGH, HLA-DRB1, DHFR, MTHFR, MTHFD1, TYMS, ATIC
